Relations of Homo sapiens PLCB1-IT1 in Comparative Toxicogenomics Database, through Pathway Commons

PLCB1-IT1 is affected by propofol [PMID 35238236].